GPX4 hydroxylation by EGLN3 prevents its degradation via chaperone-mediated autophagy, inhibiting ferroptosis (Human).
Organism: Homo sapiens
Type: Gene Ontology causal activity model
Gene products: CAMK2A, EGLN3, GPX4, HSPA8, LAMP2, PSAT1

Activities in causal order:
1. protein serine/threonine kinase activity, enabled by CAMK2A [PMID 40281343]
   input: PSAT1 [PMID 40281343]
   part of: negative regulation of ferroptosis [PMID 40281343]
   directly positively regulates (+) step 2 (PSAT1 O-phospho-L-serine:2-oxoglutarate transaminase activity) [PMID 40281343]

2. O-phospho-L-serine:2-oxoglutarate transaminase activity, enabled by PSAT1 [PMID 37627284, PMID 40281343]
   output: 2-oxoglutarate(2-) [PMID 40281343]
   part of: negative regulation of ferroptosis [PMID 40281343]

3. peptidyl-proline 4-dioxygenase activity, enabled by EGLN3 [PMID 40281343]
   input: GPX4 [PMID 40281343]; 2-oxoglutarate(2-) [PMID 40281343]
   part of: protein stabilization (part of negative regulation of ferroptosis) [PMID 40281343]
   removes input for (-) step 4 (HSPA8 protein-macromolecule adaptor activity) [PMID 40281343]

4. protein-macromolecule adaptor activity, enabled by HSPA8 [PMID 40281343]
   input: GPX4 [PMID 40281343]; LAMP2 [PMID 40281343]
   occurs in: cytoplasm [PMID 17289661]
   part of: chaperone-mediated autophagy (part of positive regulation of ferroptosis) [PMID 40281343]
   provides input for step 5 (LAMP2 protein-macromolecule adaptor activity) [PMID 40281343]

5. protein-macromolecule adaptor activity, enabled by LAMP2 [PMID 40281343]
   input: GPX4 [PMID 40281343]
   occurs in: lysosomal membrane [PMID 11082038]
   part of: chaperone-mediated autophagy (part of positive regulation of ferroptosis) [PMID 40281343]
   directly negatively regulates (-) step 6 (GPX4 phospholipid-hydroperoxide glutathione peroxidase activity) [PMID 40281343]

6. phospholipid-hydroperoxide glutathione peroxidase activity, enabled by GPX4 [PMID 40281343]
   part of: negative regulation of ferroptosis [PMID 40281343]